Pathway figure: Activation of EGFR/ERBB2 via Pathways Involving ERK1/2, P38 MAPK, AKT and FOXO Enhances Recovery of Diabetic Hearts from Ischemia-Reperfusion Injury
Paper: Activation of EGFR/ERBB2 via Pathways Involving ERK1/2, P38 MAPK, AKT and FOXO Enhances Recovery of Diabetic Hearts from Ischemia-Reperfusion Injury. Saghir Akhtar, et al. PLoS One. 2012;7(6):e39066. PMC3374768, F11
Candidate Homo sapiens genes, from OCR of the figure and alias matching: ERBB2, EGFR, EGF

Caption: Diabetes and/or hyperglycemia via attenuation of the EGFR/erbB2 signaling and through subsequent modulation of downstream effectors such as ERK1/2, p38 MAPK or AKT/FOXO can lead to cardiac dysfunction. The effects of diabetes on EGFR/erbB2 pathway are exacerbated by blockade of this pathway by AG1478 or AG825 which leads to worsening cardiac recovery from I/R. However, the inhibitory effects of diabetes on EGFR/ErbB2 pathway may be opposed by administering EGF that also leads to improved cardiac function. The Angiotensin II (Ang II)/AT1 receptor pathway can also activate EGFR/erbB2 pathway that can be blocked by Losartan. Co-administration of EGF with Losartan attenuates losartan-mediated EGFR blockade and improves cardiac function in diabetes beyond that attained by either drug alone.
